Ortholog: tartrate dehydrogenase/decarboxylase / D-malate dehydrogenase
KEGG ortholog K07246
Symbol: ttuC, dmlA
EC: 1.1.1.93, 4.1.1.73, 1.1.1.83

[Reactions catalysed]
* (R)-Malate + NAD+ <=> Pyruvate + CO2 + NADH + H+ (R00215)
* (R,R)-Tartaric acid <=> D-Glycerate + CO2 (R01751)
* meso-Tartaric acid + NAD+ <=> 2-Hydroxy-3-oxosuccinate + NADH + H+ (R02545)
* (R,R)-Tartaric acid + NAD+ <=> 2-Hydroxy-3-oxosuccinate + NADH + H+ (R06180)

[Pathways]
* Glyoxylate and dicarboxylate metabolism (map00630)
* Butanoate metabolism (map00650)
* Metabolic pathways (map01100)

[Functional classification]
* Enzymes > 1. Oxidoreductases > 1.1  Acting on the CH-OH group of donors > 1.1.1  With NAD+ or NADP+ as acceptor > 1.1.1.83  D-malate dehydrogenase (decarboxylating)
* Enzymes > 1. Oxidoreductases > 1.1  Acting on the CH-OH group of donors > 1.1.1  With NAD+ or NADP+ as acceptor > 1.1.1.93  tartrate dehydrogenase
* Enzymes > 4. Lyases > 4.1  Carbon-carbon lyases > 4.1.1  Carboxy-lyases > 4.1.1.73  tartrate decarboxylase

[Genes in model organisms]
* Escherichia coli K-12 MG1655: dmlA
* Bacillus subtilis subsp. subtilis 168: ycsA

[Cross-references]
* COG: COG0473
* GO: 0009027 0050319 0046553

[References]
* Tipton PA and Peisach J. Characterization of the multiple catalytic activities of tartrate dehydrogenase. Biochemistry 29:1749-56 (1990) PMID:2184888
* Lukas H et al. Regulation of aerobic and anaerobic D-malate metabolism of Escherichia coli by the LysR-type regulator DmlR (YeaT). J Bacteriol 192:2503-11 (2010) doi:10.1128/JB.01665-09
